# Alzheimer disease brains
Organism: Homo sapiens
Source: UniProt tissue, tissue

Members (3):
1. DOCK3, PIEZO1, RNF182